Overview of haeme metabolism and the central role of haeme-oxygenase activity
Haeme oxygenase signalling pathway: implications for cardiovascular disease. Laura E. Fredenburgh, et al. Eur Heart J. 2015 Jun 21;36(24):1512-1518. PMC4475572, F1
